Candidate Homo sapiens genes, from OCR of the figure and alias matching: SLC16A7, RFC1, ESR1, HLA-DQB1, HLA-DRB1, PTPN22, TGFB1, TLR4, CXCL9, CXCL10, ABCC1, ABCC2, ABCC3, ABCC4, ABCG2, SLC22A11, SLC46A1, FPGS, GGH, AMPD1, ADA, ATIC, CCND1, TYMS, DHFR, MTRR, MTHFR, CBS

Caption: Schematic representation of the intracellular folate biosynthetic pathway and the gene polymorphisms detected in previous studies (in green), the polymorphisms included in the present meta-analysis were highlighted in red or blue, and the SNPs in red showed associations with the MTX effectiveness in RA patients. MTX: Methotrexate; MTX-PGs: Methotrexate polyglutamates; Transport system: SLC16A7, SLC19A1, SLC46A1 and SLC22A11: Solute carriers; SLCO 1B1: Solute carrier organic anion transporter; RFC-1: Reduced folate carrier 1; ABCC1–4, ABCB1 and ABCG2: Adenosine triphosphate–binding cassette (ABC) transporters. Enzymes: ADA: Adenosine deaminase; ATIC: -Aminoimidazole-4-carboxamide ribonucleotide transformylase/IMP cyclohydrolase; IMP: Inosine monophosphate; IMPDH2: Inosine 5′-monophosphate dehydrogenase; CBS: Cystathionine-β-synthase; CL: Cystathionine lyase; DHFR: Dihydrofolate reductase; FPGS: Folylpolyglutamyl synthase; GGH: Glutamyl hydrolase; CCND1: Cyclin D1; MS: Methionine synthase; MTHFR: Methylenetetrahydrofolate reductase; MTHFD1: Methylenetetrahydrofolate dehydrogenase; MTRR: Methionine synthase reductase; SHMT: Serine hydroxymethyltransferase; TYMS: thymidylate; TSER: Thymidylate synthase enhancer region. Metabolites: ADP: Adenosine diphosphate; AICAR: 5-aminoimidazole-4-carboxamide ribonucleotide; AMP: Adenosine monophosphate; ATP: Adenosine triphosphate; CH3: Methyl group; DHF: Dihydrofolate; dTMP: Deoxythymidine-5′-monophosphate; dUMP: Deoxyuridine-5′-monophosphate; FAICAR: 10-formyl-AICAR; ITP: Inosine triphosphate; ITPA: Inosine triphosphate pyrophosphatase; THF: tetrahydrofolate. Disease associated gene polymorphisms: ESR: Estrogen receptors; AIF-1: Allograft inflammatory factor-1; PTPN2: Protein tyrosine phosphatase non-receptor type 22; HLA: Human leukocyte antigen; TLR4: Toll-like receptor 4; CXC: Chemokines; TGFB: tissue growth factor β.
Paper: Polymorphisms and Pharmacogenomics for the Clinical Efficacy of Methotrexate in Patients with Rheumatoid Arthritis: A Systematic Review and Meta-analysis. Qi Qiu, et al. Sci Rep. 2017;7:44015. PMC5339794, Figure 3
Pathway figure: Polymorphisms and Pharmacogenomics for the Clinical Efficacy of Methotrexate in Patients with Rheumatoid Arthritis: A Systematic Review and Meta-analysis
